Kinase: RET (ret proto-oncogene)
Species: Homo sapiens
Database: PhosphoSitePlus kinase-substrate dataset
Notation: residue and position, then seven residues on each side, with modifiable residues in lower case

Substrates (15):
- PDPK1 (3-phosphoinositide dependent protein kinase 1): Y9 ARTTSQLyDAVPIQS (in vivo)
- ATF4 (activating transcription factor 4): T107 LGIDDLEtMPDDLLt (in vivo and in vitro); T115 MPDDLLttLDDtCDL (in vivo and in vitro); T114 tMPDDLLttLDDtCD (in vivo and in vitro); T119 LLttLDDtCDLFAPL (in vivo and in vitro)
- MAPK3 (mitogen-activated protein kinase 3): T202 HDHtGFLtEyVAtRW in Pkinase (in vivo); Y204 HtGFLtEyVAtRWyr in Pkinase (in vivo and in vitro)
- MAPK8 (mitogen-activated protein kinase 8): Y185 tsFMMtPyVVtRYYR in Pkinase (in vitro)
- AKT1 (AKT serine/threonine kinase 1): Y315 tFCGtPEyLAPEVLE in Pkinase (in vivo and in vitro)
- AFAP1L2 (actin filament associated protein 1 like 2): Y54 SSSsDEEyIyMNKVt (in vivo)
- PIK3R1 (phosphoinositide-3-kinase regulatory subunit 1): Y203 PVIPAAVySEMIsLA in RhoGAP (in vitro)
- RET (ret proto-oncogene): Y586 TWIENKLyGRISHAF (in vitro); Y1062 TWIENkLyGMsDPNW (in vitro, mouse kinase); Y981 DNCSEEMyRLMLQCW in PK_Tyr_Ser-Thr (in vivo and in vitro); Y1090 TNTGFPRyPNDSVyA (in vitro); Y1096 RyPNDSVyANWMLSP (in vitro); Y826 SRKVGPGyLGSGGSR in PK_Tyr_Ser-Thr (in vitro); Y1015 MMVKRRDyLDLAAST (in vitro); Y809 LIVEyAKyGSLRGFL in PK_Tyr_Ser-Thr (in vitro); Y1029 TPSDSLIyDDGLSEE (in vitro); Y687 AQAFPVsysSSGARR (in vitro); Y806 PLLLIVEyAKyGSLR in PK_Tyr_Ser-Thr (in vitro); Y900 FGLSRDVyEEDsyVK in PK_Tyr_Ser-Thr (in vitro); Y905 DVyEEDsyVKRsQGR in PK_Tyr_Ser-Thr (in vivo and in vitro); Y1062 TWIENkLyGMsDPNW (in vivo and in vitro)
- MAPK1 (mitogen-activated protein kinase 1): Y187 HtGFLtEyVAtRWyr in Pkinase (in vitro)
- MAPK9 (mitogen-activated protein kinase 9): Y185 tNFMMtPyVVtRYYR in Pkinase (in vitro)
- DOK1 (docking protein 1): Y398 ARVkEEGyELPyNPA (in vitro)
- STAT3 (signal transducer and activator of transcription 3): Y705 DPGsAAPyLktKFIC (in vivo)
- MAPK14 (mitogen-activated protein kinase 14): Y182 tDDEMtGyVAtRWYR in Pkinase (in vitro)
- PTK2 (protein tyrosine kinase 2): Y925 DRsNDkVyENVtGLV in Focal_AT (in vitro); Y577 yMEDstyyKAsKGKL in PK_Tyr_Ser-Thr (in vivo and in vitro); Y861 PIGNQHIyQPVGKPD (in vitro); Y576 RyMEDstyyKAsKGK in PK_Tyr_Ser-Thr (in vivo and in vitro)
- PLCG1 (phospholipase C gamma 1): Y783 EGRNPGFyVEANPMP (in vitro)
